Causal activity model. Organism: Danio rerio.

1. activity of fmnl2a [mutant phenotype: PMID 35608697]
   is causally upstream of or within establishment of glial blood-brain barrier [mutant phenotype: PMID 35608697]
2. activity of fmnl2b [mutant phenotype: PMID 35608697]
   is causally upstream of or within establishment of glial blood-brain barrier [mutant phenotype: PMID 35608697]

Gene products: fmnl2a, fmnl2b

Model: Establishment of glial blood-brain barrier enabled by fmnl2a and fmnl2b Drer